One subsystem of iRhto1108C (BioModels MODEL2408140001), a genome-scale metabolic model of an unnamed organism: 18 reactions and 17 genes.
The model assigns no subsystems; reactions are grouped by the KEGG pathway of their KEGG reaction, so a group may be only a fragment of its pathway.

- D-glyceraldehyde + H+ + NADPH → glycerol + NADP(+) in the cytoplasm. alcohol dehydrogenase (glycerol, NADP) (EC 1.1.1.21), encoded by YPR1.
- ATP + glycerol → ADP + glycerol 3-phosphate + H+ in the cytoplasm. glycerol kinase (EC 2.7.1.30), encoded by GUT1.
- glycerol 3-phosphate + H2O → glycerol + phosphate in the cytoplasm. glycerol-3-phosphatase (EC 3.1.3.21), encoded by DOG2,GPP2.
- glycerol + NADP(+) → glycerone + H+ + NADPH in the cytoplasm. glycerol dehydrogenase (NADP-dependent) (EC 1.1.1.156), encoded by GCY1.
- ATP + glycerone → ADP + dihydroxyacetone phosphate + H+ in the cytoplasm. dihydroxyacetone kinase (EC 2.7.1.29), encoded by DAK2.
- ATP + D-glycerate → 3-phosphoglycerate + ADP + H+ in the cytoplasm. Glycerate kinase (EC 2.7.1.31), encoded by TDA10.
- Acyl-CoA + glycerol 3-phosphate → 1-Acyl-sn-glycerol 3-phosphate + CoA in the endoplasmic reticulum membrane. Glycerol-3-phosphate acyltransferase (EC 2.3.1.15), encoded by GPT2 and (SCT1 or GPT2).
- 1-Acyl-sn-glycerol 3-phosphate + Acyl-CoA → CoA + Phosphatidate in the endoplasmic reticulum membrane. 1-Acyl-sn-glycerol-3-phosphate acyltransferase (EC 2.3.1.51), encoded by ALE1 and (ALE1 or SLC1).
- H2O + Phosphatidate → Diacylglycerol + phosphate in the endoplasmic reticulum membrane. PA phosphatase (EC 3.1.3.4), encoded by PAH1.
- Acyl-CoA + Diacylglycerol → CoA + Triacylglycerol in the endoplasmic reticulum membrane. Diacylglycerol acyltransferase (EC 2.3.1.20), encoded by DGA1.
- Acyl-CoA + glycerol 3-phosphate → 1-Acyl-sn-glycerol 3-phosphate + CoA in the lipid particle. Glycerol-3-phosphate acyltransferase (EC 2.3.1.15), encoded by GPT2.
- 1-Acyl-sn-glycerol 3-phosphate + Acyl-CoA → CoA + Phosphatidate in the lipid particle. 1-Acyl-sn-glycerol-3-phosphate acyltransferase (EC 2.3.1.51), encoded by SLC1 or TGL5.
- H2O + Phosphatidate → Diacylglycerol + phosphate in the vacuolar membrane. PA phosphatase (EC 3.1.3.4), encoded by DPP1.
- Acyl-CoA + Diacylglycerol → CoA + Triacylglycerol in the lipid particle. Diacylglycerol acyltransferase (EC 2.3.1.20), encoded by DGA1.
- Diacylglycerol + H2O → 1-Monoacylglycerol + Fatty acid (from lipid) + H+ in the lipid particle. DAG lipase (EC 3.1.1.3), encoded by TGL5.
- 1-Monoacylglycerol + H2O → Fatty acid (from lipid) + glycerol + H+ in the lipid particle. MAG lipase (EC 3.1.1.23), encoded by YJU3.
- Diacylglycerol + H2O → 1-Monoacylglycerol + Fatty acid (from lipid) + H+ in the mitochondrion. DAG lipase (EC 3.1.1.3), encoded by TGL2 or ATG15.
- 1-Monoacylglycerol + H2O → Fatty acid (from lipid) + glycerol + H+ in the mitochondrion. MAG lipase (EC 3.1.1.23), encoded by unknown gene.

Genes: YPR1, DAK2, GUT1, GCY1, TDA10, DOG2,GPP2, GPT2, SCT1, ALE1, SLC1, TGL5, PAH1, DPP1, DGA1, TGL2, ATG15, YJU3

Subsystem: Glycerolipid metabolism